Steroid synthesis pathway and reduced activity of peripheral steroid hormone-metabolizing enzymes that catalyze the synthesis or inactivation of the corresponding hormones (11Beta-OHD, 17Alpha-OHD, AME)
Overview of Monogenic Forms of Hypertension Combined With Hypokalemia. Yi-Ting Lu, et al. Front Pediatr. 2020;8:543309. PMC7868374, F2

Steroid synthesis pathway and reduced activity of peripheral steroid hormone-metabolizing enzymes that catalyze the synthesis or inactivation of the corresponding hormones (11β-OHD, 17α-OHD, AME). 11β-OH, 11β-hydroxylase enzyme; 11β-OHD, 11β-hydroxylase deficiency; 17α-OH, 17α-hydroxylase enzyme; 17α-OHD, 17α-hydroxylase deficiency; 11β-HSD2, 11β-hydroxysteroid dehydrogenase type 2; AME, apparent mineralocorticoid excess.
